ModelSEED model template for microbial. Each reaction is followed by the functional roles that bring it into a model.

UDP-N-acetylglucosamine + Phosphatidylinositol <=> UDP + (GlcNAc)1(Ino-P)1 (rxn31479; gapfilling)
Palmitoyl-CoA + (GlcN)1(Ino-P)1 <=> CoA + (GlcN)1(Ino(acyl)-P)1 (rxn31480; gapfilling)

The pathway above is Glycosylphosphatidylinositol(GPI)-anchor biosynthesis.